A compound

Properties
- Formula: C6H3Cl3N2O2
- Exact mass: 239.9260
- Mol weight: 241.45

Classification
- Pesticides > Pesticides > Herbicides > Pyridine herbicides

Name of this compound: Picloram
KEGG compound C14310
Also called: 4-Amino-3,5,6-trichloropyridine-2-carboxylic acid

Cross-references
- CAS: 1918-02-1
- PubChem: 17395310
- ChEBI: 34922
- PDB-CCD: WOM[PDBj]
- J-GLOBAL: J3.383I
